# c-di-GMP phosphodiesterase
KEGG ortholog K20966
Symbol: mbaA
EC: 3.1.4.52

## Pathways
  Biofilm formation - Vibrio cholerae (map05111)

## Functional classification
  Enzymes > 3. Hydrolases > 3.1  Acting on ester bonds > 3.1.4  Phosphoric-diester hydrolases > 3.1.4.52  cyclic-guanylate-specific phosphodiesterase

## Cross-references
  COG: COG2199 COG2200
  GO: 0071111

## References
  Bomchil N et al. Identification and characterization of a Vibrio cholerae gene, mbaA, involved in maintenance of biofilm architecture. J Bacteriol 185:1384-90 (2003) doi:10.1128/JB.185.4.1384-1390.2003
